D-Erythrulose (cpd01383) in ModelSEED biochemistry

formula C4H8O4, charge 0, mass 120.0; SMILES O=C(CO)[C@H](O)CO; InChIKey UQPHVQVXLPRNCX-GSVOUGTGSA-N

Synonyms: (3R)-1,3,4-trihydroxybutan-2-one; D-glycero-Tetrulose; D-glycero-tetrulose

KEGG C02022; MetaCyc D-ERYTHRULOSE; ChEBI 16023; BiGG eryth

Formed in:
- NADP + Phycite <=> NADPH + H+ + D-Erythrulose (rxn01755, EC 1.1.1.162)
- NADP + D-Threitol <=> NADPH + H+ + D-Erythrulose (rxn14150, EC 1.1.1.162)
- H2O [inside] + ATP [inside] + D-Erythrulose [outside] => ADP [inside] + Phosphate [inside] + H+ [inside] + D-Erythrulose [inside] (rxn18449, EC 3.6.3.17)
- D-Erythrulose [outside] <=> D-Erythrulose [inside] (rxn29463)
- H+ [outside] + D-Erythrulose [outside] <=> H+ [inside] + D-Erythrulose [inside] (rxn29635)
- NAD + D-Threitol <=> NADH + H+ + D-Erythrulose (rxn42237, EC 1.1.1.403)
- NAD + Phycite <=> NADH + H+ + D-Erythrulose (rxn47577, EC 1.1.1.M28)
- D-Erythrose <=> D-Erythrulose (rxn53440)
- butane, 2,3,4-trihydroxy-, (R*,S*)- <=> D-Erythrulose (rxn53464)
Consumed in:
- ATP + D-Erythrulose <=> ADP + H+ + D-Erythrulose 4-phosphate (rxn40933, EC 2.7.1.210)